SORT1 (Homo sapiens): relations recorded in Comparative Toxicogenomics Database
This database curates links between chemicals and genes. Its gene-to-gene pairs are inferred by rule, often only because both genes are linked to the same chemical, so the cited papers may not show a direct effect.

SORT1 has its expression controlled by INS [PMID 28628672].
SORT1 is affected by 2-methylcholine [PMID 21179406]; 3-isobutyl-1-methyl-7H-xanthine [PMID 28628672]; Bisphenol B [PMID 34186270]; Eicosapentaenoic Acid [PMID 24986865]; FR900359 [PMID 37730182]; FREE Fe [PMID 20368581]; Iron [PMID 20368581]; Lactic Acid [PMID 30851411]; Manganese [PMID 17175027]; N(alpha)-methyl-L-tryptophan [PMID 31054353]; S-(1,2-dichlorovinyl)-L-cysteine [PMID 35811015]; Vitamin E [PMID 19244175]; Yessotoxin [PMID 30679557]; Zinc deficiency [PMID 22171008]; all-trans-retinoic acid [PMID 33167477]; aristolochic acid A [PMID 33212167]; benzo[a]pyrene [PMID 27901495]; bisphenol A [PMID 25181051, 28476547, 30903817, 33221593, 34186270, 36232920]; bisphenol F [PMID 34186270]; butan-1-ol [PMID 29432896]; butanal [PMID 26079696]; cannabidiol [PMID 34122009]; cobalt dichloride [PMID 19320972, 24386269]; cycloheximide [PMID 24986865]; cyclosporin A [PMID 20106945, 25562108].
SORT1 is affected by dexamethasone [PMID 25047013, 28628672]; disodium selenite [PMID 18514395]; docosahexaenoic acid [PMID 24986865]; hexadecanoic acid [PMID 24986865]; indometacin [PMID 28628672]; isotretinoin [PMID 20436886]; ivermectin [PMID 32959892]; lipopolysaccharide [PMID 35811015]; manganese(II) chloride [PMID 17175027]; nickel atom [PMID 25583101]; perfluorooctanoic acid [PMID 26879310]; progesterone [PMID 20864642]; protein kinase inhibitor [PMID 28003376]; selenomethylselenocysteine [PMID 18514395]; silicon dioxide [PMID 25895662]; temozolomide [PMID 31758290]; testosterone [PMID 21475673]; trichostatin A [PMID 24935251, 28542535]; troglitazone [PMID 19140230]; valproic acid [PMID 17292431, 17963808, 23179753, 25979313, 29154799].